A compound

Properties:
- Formula: C22H24N2O9
- Exact mass: 460.1482
- Mol weight: 460.43

Reactions:
- this compound + Coenzyme F420 <=> 5a,11a-Dehydrooxytetracycline + Reduced coenzyme F420 (R09192, EC 1.3.98.4)
- this compound + NADPH + H+ + Oxygen <=> 11a-Hydroxyoxytetracycline + NADP+ + H2O (R11525, EC 1.14.13.231)

Pathways:
- Tetracycline biosynthesis (map00253)
- Biosynthesis of type II polyketide products (map01057)
- Metabolic pathways (map01100)
- Biosynthesis of secondary metabolites (map01110)

Modules:
- Tetracycline/oxytetracycline biosynthesis, pretetramide => tetracycline/oxytetracycline (M00780)

Classification:
- Lipids > PK  Polyketides > PK07 Linear tetracyclines
- Pesticides > Pesticides > Fungicides > Antibiotic fungicides
- Anatomical Therapeutic Chemical (ATC) classification > A ALIMENTARY TRACT AND METABOLISM > A01 STOMATOLOGICAL PREPARATIONS > A01A STOMATOLOGICAL PREPARATIONS > A01AB Antiinfectives and antiseptics for local oral treatment > A01AB25 this compound
- Anatomical Therapeutic Chemical (ATC) classification > D DERMATOLOGICALS > D06 ANTIBIOTICS AND CHEMOTHERAPEUTICS FOR DERMATOLOGICAL USE > D06A ANTIBIOTICS FOR TOPICAL USE > D06AA Tetracycline and derivatives > D06AA03 this compound
- Anatomical Therapeutic Chemical (ATC) classification > G GENITO URINARY SYSTEM AND SEX HORMONES > G01 GYNECOLOGICAL ANTIINFECTIVES AND ANTISEPTICS > G01A ANTIINFECTIVES AND ANTISEPTICS, EXCL. COMBINATIONS WITH CORTICOSTEROIDS > G01AA Antibiotics > G01AA07 this compound
- Anatomical Therapeutic Chemical (ATC) classification > J ANTIINFECTIVES FOR SYSTEMIC USE > J01 ANTIBACTERIALS FOR SYSTEMIC USE > J01A TETRACYCLINES > J01AA Tetracyclines > J01AA06 this compound
- Anatomical Therapeutic Chemical (ATC) classification > S SENSORY ORGANS > S01 OPHTHALMOLOGICALS > S01A ANTIINFECTIVES > S01AA Antibiotics > S01AA04 this compound
- Drug groups > Antibacterial > DG01197  Tetracycline antibiotic > DG00397  this compound
- Secondary metabolites in pathway maps [br08011.html] > Biosynthetic pathways and modules of secondary metabolites

Name of this compound: Oxytetracycline
KEGG compound C06624
Also called: Oxytetracycline anhydrous

Comment:
- ATC code: A01AB25 D06AA03 G01AA07 J01AA06 S01AA04
- Drug group: DG00397

Cross-references:
- CAS: 79-57-2
- PubChem: 8850
- ChEBI: 27701
- LIPIDMAPS: LMPK07000005
- PDB-CCD: OTC[PDBj]
- NIKKAJI: J3.847D
